Curated chemical-gene interactions, Comparative Toxicogenomics Database
Organism: Homo sapiens

Effects on cell and tissue processes:
- methyllycaconitine inhibits the reaction [[the compound co-treated with 1-(5-chloro-2,4-dimethoxyphenyl)-3-(5-methylisoxazol-3-yl)urea] results in increased positive regulation of cytosolic calcium ion concentration], in Induced Pluripotent Stem Cells, Neurons, Cells, Cultured (PMID 25906356)
- [the compound co-treated with 1-(5-chloro-2,4-dimethoxyphenyl)-3-(5-methylisoxazol-3-yl)urea] results in increased positive regulation of cytosolic calcium ion concentration, in Induced Pluripotent Stem Cells, Neurons, Cells, Cultured (PMID 25906356)
- [the compound co-treated with 4-(5-(4-chlorophenyl)-2-methyl-3-propionyl-1H-pyrrol-1-yl)benzenesulfonamide] results in increased positive regulation of cytosolic calcium ion concentration, in Induced Pluripotent Stem Cells, Neurons, Cells, Cultured (PMID 25906356)
- [the compound co-treated with 4-naphthalene-1-yl-3a,4,5,9b-tetrahydro-3-H-cyclopenta(c)quinoline-8-sulfonic acid amide] results in increased positive regulation of cytosolic calcium ion concentration, in Induced Pluripotent Stem Cells, Neurons, Cells, Cultured (PMID 25906356)

Compound: N-(1-azabicyclo(2.2.2)oct-3-yl)(5-(2-pyridyl)thiophene-2-carboxamide) (MeSH C548652)
